# GLI1 (GLI family zinc finger 1)

Organism: Homo sapiens
Source: PhosphoSitePlus regulatory sites

Modified sites with a known effect (22):
- S84 phosphorylation: LTKKRALsISPLSDA | function: molecular association, regulation; intracellular localization | process: carcinogenesis, induced; cell growth, induced; transcription, induced; signaling pathway regulation | protein binding: SUFU (disrupted) | note: mTOR/S6K1 and HH-pathways | PMID 22439934
- S102 phosphorylation: LQTVIRTsPSSLVAF | function: activity, induced; protein degradation; molecular association, regulation; ubiquitination; intracellular localization; activity, inhibited | process: carcinogenesis, inhibited; cell growth, inhibited; transcription, induced | protein binding: SUFU (disrupted); BTRC (induced) | PMID 26190112; 28562331; 35831023
- S116 phosphorylation: FINSRCTsPGGSYGH | function: activity, induced; molecular association, regulation | process: transcription, induced | protein binding: SUFU (disrupted) | PMID 35831023
- S130 phosphorylation: HLSIGTMsPSLGFPA | function: activity, induced; molecular association, regulation | process: transcription, induced | protein binding: SUFU (disrupted) | PMID 35831023
- K180 sumoylation: PFPTCQLkSELDMLV | function: protein stabilization; ubiquitination; intracellular localization | process: cell growth, induced; transcription, induced; signaling pathway regulation | note: inhibits ubiquitination, enhances Shh signaling | PMID 28630282
- S201 phosphorylation: PLEGDMSsPNSTGIQ | function: molecular association, regulation; intracellular localization | process: transcription, inhibited | protein binding: SUFU (induced) | other binding: DNA (disrupted) | note: localized in cytoplasm | PMID 29662197
- S204 phosphorylation: GDMSSPNsTGIQDPL | function: molecular association, regulation; intracellular localization | process: transcription, inhibited | protein binding: SUFU (induced) | other binding: DNA (disrupted) | note: localized in cytoplasm | PMID 29662197
- S243 phosphorylation: DCRWDGCsQEFDSQE | function: molecular association, regulation; intracellular localization | process: cell growth, induced; transcription, induced; transcription, inhibited | protein binding: SUFU (induced) | other binding: DNA (induced); DNA (disrupted) | note: localized in cytoplasm | PMID 23446420; 29662197
- T304 phosphorylation: GEKPHKCtFEGCRKS | process: cell growth, induced; transcription, induced | other binding: DNA (induced) | PMID 23446420
- T374 phosphorylation: PGCTKRYtDPSSLRK | domain zf-C2H2 | function: intracellular localization; activity, inhibited | process: transcription, altered | note: phosphorylation of this site inhibits the transport of GLI1 to the nucleus | PMID 16293631
- T394 phosphorylation: HGPDAHVtKRHRGDG | function: protein stabilization; molecular association, regulation; intracellular localization | process: carcinogenesis, induced; cell growth, induced; transcription, induced | protein binding: SUFU (disrupted) | PMID 34052323
- S408 phosphorylation: GPLPRAPsISTVEPK | function: protein degradation; molecular association, regulation; ubiquitination; intracellular localization; activity, inhibited | process: carcinogenesis, inhibited; cell growth, inhibited; transcription, inhibited | protein binding: BTRC (induced) | PMID 26190112; 26843621; 28562331
- K415 sumoylation: SISTVEPkREREGGP | function: protein stabilization; ubiquitination; intracellular localization | process: cell growth, induced; transcription, induced; signaling pathway regulation | note: inhibits ubiquitination, enhances Shh signaling | PMID 28630282
- K518 acetylation: PIGTRGLkLPSLSHT | process: transcription, inhibited | PMID 28716052
- R597 dimethylation: RARYASArGGGTSPT | function: molecular association, regulation | process: carcinogenesis, induced; cell motility, induced; cell growth, induced; apoptosis, inhibited; transcription, induced | other binding: DNA (induced) | PMID 27758883
- K815 sumoylation: HYGQVQVkPEQGCPV | function: protein stabilization; ubiquitination; intracellular localization | process: cell growth, induced; transcription, induced; signaling pathway regulation | note: inhibits ubiquitination, enhances Shh signaling | PMID 28630282
- S937 phosphorylation: FLGGSQVsPSRAKAP | function: protein degradation; ubiquitination; intracellular localization; activity, inhibited | process: carcinogenesis, inhibited; cell growth, inhibited; transcription, inhibited; signaling pathway regulation | note: SHH signaling | PMID 38307877
- S968 phosphorylation: SGSYPTPsPCHENFV | function: molecular association, regulation; intracellular localization | process: transcription, inhibited | protein binding: SUFU (induced) | other binding: DNA (disrupted) | note: localized in cytoplasm | PMID 29662197
- S1071 phosphorylation: SHDQRGSsGHTPPPS | function: protein stabilization | PMID 26603838
- T1074 phosphorylation: QRGSSGHtPPPSGPP | function: protein degradation; molecular association, regulation; ubiquitination; intracellular localization; activity, inhibited | process: carcinogenesis, inhibited; cell growth, inhibited; transcription, inhibited | protein binding: BTRC (induced); SUFU (induced) | other binding: DNA (disrupted) | PMID 26190112; 28562331; 29662197; 32102879
- S1078 phosphorylation: SGHTPPPsGPPNMAV | function: molecular association, regulation; intracellular localization | process: transcription, inhibited | protein binding: SUFU (induced) | other binding: DNA (disrupted) | note: localized in cytoplasm | PMID 29662197
- S1089 phosphorylation: NMAVGNMsVLLRSLP | function: protein stabilization; molecular association, regulation; intracellular localization | process: carcinogenesis, induced; cell growth, induced; transcription, induced | protein binding: SUFU (disrupted) | PMID 34052323

Protein type: C2H2-type zinc finger protein; Oncoprotein; Transcription factor
UniProt: P08151
